Organism: Homo sapiens

Regulation collected from pathway and interaction resources:
- AR (Androgen receptor) regulates transcription of [this gene product] [HTRIdb; PMID 20610535]

Intercellular roles and location: intracellular, intracellular intercellular related, transmembrane

Target: FRMPD3
Identifier: Q5JV73
Protein name: FERM and PDZ domain-containing protein 3